Increased，Cardiac fibrosis
Key event 1924, AOP-Wiki

Level of organisation: Organ
Upstream events: Altered Signaling Pathways
Downstream events: Heart failure

Part of:
- Increased LMNA gene mutation leading to heart failure (AOP 550, as key event)